# F2
Organism: Homo sapiens

Complexes listed under this subunit:
1. F2 x2, FGA [PDB; PDB:1dm4]
2. F2 x4, FGG [PDB; PDB:2hwl]
3. F2 x4, PROC x2 [PDB; PDB:4dt7]
4. F2 x2, SERPIND1 [PDB; PDB:1jmo]
5. F2 x4, F2RL3 x2 [PDB; PDB:3qdz]
6. F2 x4, SERPINE2 x2 [PDB; PDB:4dy7]
7. F2 x4, F5 x2 [PDB; PDB:3p70, PDB:3p6z]
8. F2, F10 x2, F5 x2 [PDB; PDB:9cth, PDB:7tpp]
9. F2 x4, FGA x2, FGB x2, FGG x2 [PDB; PDB:2a45]
10. F2 x2, SERPINC1 [PDB; PDB:1tb6, PDB:1sr5, PDB:2b5t]
11. F2 x2, GP1BA [PDB; PDB:4ch2, PDB:1ook, PDB:4ch8, PDB:3pmh, PDB:1p8v]
12. Thrombin-Thrombomodulin: F2 x8, THBD x4 [PDB, SIGNOR; PDB:3gis, PDB:5to3, PDB:1hlt, PDB:1dx5]
13. F2 x2, F2R [PDB; PDB:3lu9, PDB:1nro, PDB:1nrp, PDB:1nrq, PDB:3bef, PDB:1nrr, PDB:3hkj, PDB:1nrn]
14. alpha-thrombin complex: F2 x2 [ComplexPortal, PDB; PMID 14755292, 14982929, 12524220, 22457833; PDB:3jz2, PDB:6z8v, PDB:8asf, PDB:2od3, PDB:2hnt, PDB:6pxq, PDB:2afq, PDB:3u69]